# conserved hypothetical protein (PA4359); also called feoA

Organism: Pseudomonas aeruginosa PAO1
Location: Unknown
Specific function: transition metal ion binding